MNXR116846: femX

Reaction: Und-PP-[beta-D-GlcNAc-(1->4)]-MurNAc-L-Ala-gamma-D-iGln-(N6-L-Ala)-L-Lys-D-Ala-D-Ala + a tRNAAla = beta-D-GlcNAc-(1->4)-Mur2Ac(oyl-L-Ala-D-isoglutaminyl-L-Lys-D-Ala-D-Ala)-di-trans,octa-cis-undecaprenyl diphosphate + an L-alanyl-[tRNAPro]
Not balanced or not checked.
EC numbers: 2.3.2.16 (lipid II:glycine glycyltransferase)

The same reaction in each source database:
- MetaCyc RXN-11310 (femX): Und-PP-[beta-D-GlcNAc-(1->4)]-MurNAc-L-Ala-gamma-D-iGln-L-Lys-D-Ala-D-Ala + an L-alanyl-[tRNAAla] => Und-PP-[beta-D-GlcNAc-(1->4)]-MurNAc-L-Ala-gamma-D-iGln-(N6-L-Ala)-L-Lys-D-Ala-D-Ala + a tRNAAla + H+
- ModelSEED rxn21625 (lipid II:glycine glycyltransferase; N-acetylmuramoyl-L-alanyl-D-glutamyl-L-lysyl-D-alanyl-D-alanine-diphosphoundecaprenyl-N-acetylglucosamine:N6-glycine transferase; RXN-11310.c; femX): GlcNAc-(1->4)-MurNAc(oyl-L-Ala-gamma-D-iGln-L-Lys-D-Ala-D-Ala)-diphosphoundecaprenol + Charged-ALA-tRNAs = H+ + ALA-tRNAs + N-acetylmuramoyl-L-alanyl-D-isoglutaminyl-N6-(L-alanyl)-L-lysyl-D-alanyl-D-alanine-diphosphoundecaprenyl-N-acetylglucosamine
